CTP biosynthesis via de novo pathway in Acetivibrio thermocellus (strain ATCC 27405 / DSM 1237 / JCM 9322 / NBRC 103400 / NCIMB 10682 / NRRL B-4536 / VPI 7372) (Clostridium thermocellum)

Class: Pyrimidine metabolism

Sub-pathway: UDP from UMP (UMPK route)
Step 1 of 1: Uridylate kinase, gene pyrH (Cthe_1004), UniProt A3DE57, EC 2.7.4.22
  UMP + ATP = UDP + ADP [RHEA:24400]
  Regulation: Inhibited by UTP.
  Location: Cytoplasm
  Evidence for the pathway: by sequence model

Sub-pathway: CTP from UDP
Step 2 of 2: CTP synthase, gene pyrG (Cthe_1923), UniProt A3DGR3, EC 6.3.4.2
  UTP + L-glutamine + ATP + H2O = CTP + L-glutamate + ADP + phosphate + 2 H(+) [RHEA:26426]
  L-glutamine + H2O = L-glutamate + NH4(+) [RHEA:15889]
  UTP + NH4(+) + ATP = CTP + ADP + phosphate + 2 H(+) [RHEA:16597]
  Regulation: Allosterically activated by GTP, when glutamine is the substrate; GTP has no effect on the reaction when ammonia is the substrate. The allosteric effector GTP functions by stabilizing the protein conformation that binds the tetrahedral intermediate(s) formed during glutamine hydrolysis. Inhibited by the product CTP, via allosteric rather than competitive inhibition.
  Function: Catalyzes the ATP-dependent amination of UTP to CTP with either L-glutamine or ammonia as the source of nitrogen. Regulates intracellular CTP levels through interactions with the four ribonucleotide triphosphates.
  Evidence for the pathway: by sequence model
